# C1b-C4a:N1c+*-*+O4a:C6a-C6a
KEGG reaction class RC02660 (atom-type changes at the reaction centre, the different atoms and the matched atoms)

Substrate-product pairs:
- Glyoxylate / Nitrilotriacetic acid

Reactions:
- Nitrilotriacetic acid + Reduced FMN + Oxygen <=> Iminodiacetate + Glyoxylate + FMN + H2O (R09798)
